MNXR120429: reaction in the MetaNetX namespace

Reaction: 9 malonyl-CoA + a propanoyl-[acp] + 8 H(+) + H2O = 3,5,7,9,11,13,15,17,19-nonaoxohenicosanoate + 9 CO2 + 9 CoA + a soluble [acyl-carrier protein]
Mass and charge balanced.
Compounds:
- malonyl-CoA (MNXM1106093; chebi:57384), C24H33N7O19P3S, charge -5, SMILES CC(C)(COP(=O)([O-])OP(=O)([O-])OC[C@H]1O[C@@H](N2C=NC3=C2N=CN=C3N)[C@H](O)[C@@H]1OP(=O)([O-])[O-])[C@@H](O)C(=O)NCCC(=O)NCCSC(=O)CC(=O)[O-]
- a propanoyl-[acp] (MNXM166823; metacycM:Propanoyl-ACP), C17H29N3O9PS*2, charge -1, SMILES [*]N[C@@H](COP(=O)([O-])OCC(C)(C)[C@@H](O)C(=O)NCCC(=O)NCCSC(=O)CC)C([*])=O
- H(+) (MNXM1; mnx:PROTON), H, charge 1, SMILES [H+]
- H2O (WATER; mnx:WATER), H2O, charge 0, SMILES [H]O[H]
- 3,5,7,9,11,13,15,17,19-nonaoxohenicosanoate (MNXM1368575; metacycM:CPD-18167), C21H23O11, charge -1, SMILES CCC(=O)CC(=O)CC(=O)CC(=O)CC(=O)CC(=O)CC(=O)CC(=O)CC(=O)CC(=O)[O-]
- CO2 (MNXM13; chebi:16526), CO2, charge 0, SMILES O=C=O
- CoA (MNXM727276; chebi:57287), C21H32N7O16P3S, charge -4, SMILES CC(C)(COP(=O)([O-])OP(=O)([O-])OC[C@H]1O[C@@H](N2C=NC3=C2N=CN=C3N)[C@H](O)[C@@H]1OP(=O)([O-])[O-])[C@@H](O)C(=O)NCCC(=O)NCCS
- a soluble [acyl-carrier protein] (MNXM740695; metacycM:ACP), C14H25N3O8PS*2, charge -1, SMILES [*]N[C@@H](COP(=O)([O-])OCC(C)(C)[C@@H](O)C(=O)NCCC(=O)NCCS)C([*])=O
EC numbers: 2.3.1

The same reaction in each source database:
- MetaCyc RXN-16843: a propanoyl-[acp] + 9 malonyl-CoA + H2O + 8 H+ => 3,5,7,9,11,13,15,17,19-nonaoxohenicosanoate + a soluble [acyl-carrier protein] + 9 coenzyme A + 9 CO2
